PHOSPHO-PHOR (cpd29517) in ModelSEED biochemistry

Formed in:
- ATP + PHOR-MONOMER <=> ADP + PHOSPHO-PHOR (rxn28066)
Consumed in:
- PHOB-MONOMER + PHOSPHO-PHOR <=> PHOR-MONOMER + PHOSPHO-PHOB (rxn28063)